GRK6 (G protein-coupled receptor kinase 6)
Homo sapiens, iPTMnet

Substrates (phosphorylation sites) (9):
- BDKRB2 (bradykinin receptor B2): S366 (HPRD); S373 (HPRD); S375 (HPRD); S346 (neXtProt); S348 (neXtProt); S366 (SIGNOR); S373 (SIGNOR); S375 (SIGNOR); S373 (UniProt); S375 (UniProt); PMID 11517230
- CXCR4 (C-X-C motif chemokine receptor 4): S324 (neXtProt); S325 (neXtProt); S330 (neXtProt); S339 (neXtProt); S324 (UniProt); S325 (UniProt); S330 (UniProt); S339 (UniProt); PMID 20048153, 19116316
- GPR35 (G protein-coupled receptor 35): S300 (UniProt); S303 (UniProt); PMID 35101446
- GRK6 (G protein-coupled receptor kinase 6): S484 (HPRD); T485 (HPRD); S484 (neXtProt); T485 (neXtProt); PMID 10334944, 18669648, 18691976
- LRP6 (LDL receptor related protein 6): S1448 (neXtProt); S1490 (neXtProt); S1508 (neXtProt); S1590 (neXtProt); T1572 (neXtProt); S1490 (UniProt); PMID 19801552, 16341017
- LTB4R (leukotriene B4 receptor): T308 (HPRD); PMID 12077128, 20058876
- NFKBIA (NFKB inhibitor alpha): S32 (RLIMS-P); S36 (RLIMS-P); PMID 25881508
- NHERF1 (NHERF family PDZ scaffold protein 1): S290 (HPRD); S290 (neXtProt); S290 (SIGNOR); PMID 15302935, 18088087, 18452278, 18669648, 19413330, 19664995, 20166139, 10446210
- SNCA (synuclein alpha): S9 (HPRD); S129 (neXtProt); PMID 10852916, 19410557
